# References for The Shiga Toxin B-Chain (ST-B) Family (TC 1.C.54)

Römer, W., L. Berland, V. Chambon, K. Gaus, B. Windschiegl, D. Tenza, M.R. Aly, V. Fraisier, J.C. Florent, D. Perrais, C. Lamaze, G. Raposo, C. Steinem, P. Sens, P. Bassereau, and L. Johannes. (2007). Shiga toxin induces tubular membrane invaginations for its uptake into cells. Nature 450: 670-675.
Torgersen, M.L., S. Wälchli, S. Grimmer, S.S. Skånland, and K. Sandvig. (2007). Protein kinase Cdelta is activated by Shiga toxin and regulates its transport. J. Biol. Chem. 282: 16317-16328.
Wagner, P.L., M.N. Neely, X. Zhang, D.W.K. Acheson, M.K. Waldor and D.I. Friedman (2001). Role for a phage promoter in shiga toxin 2 expression from a pathogenic Escherichia coli strain. J. Bacteriol. 183: 2081-2085.
Torgersen, L., S. Walchli, S. Grimmer, S.S. Skanland, and K. Sandvig (2007). Protein Kinase Cδ Is Activated by Shiga Toxin and Regulates Its Transport. Journal of Biological Chemistry. Vol 282, Number 22: 16317.